Curated chemical-gene interactions, Comparative Toxicogenomics Database
Organism: Mus musculus

Interactions in context:
- the compound inhibits the reaction [Dinoprostone results in increased activity of MAPK14 protein] (PMID 16644903)
- the compound inhibits the reaction [Dinoprostone results in increased activity of MAPK8 protein] (PMID 16644903)
- [L-335677 co-treated with 6-isopropoxy-9-oxoxanthene-2-carboxylic acid co-treated with the compound co-treated with L-161982] affects the reaction [prostaglandin E2 glyceryl ester affects the activity of NFKB1 protein] (PMID 18297109)
- [L-335677 co-treated with 6-isopropoxy-9-oxoxanthene-2-carboxylic acid co-treated with the compound co-treated with L-161982] inhibits the reaction [Dinoprostone affects the activity of NFKB1 protein] (PMID 18297109)
- [the compound binds to and results in decreased activity of PTGER3 protein] inhibits the reaction [Misoprostol results in decreased susceptibility to Formaldehyde] (PMID 16360148)
- [the compound binds to and results in decreased activity of PTGER3 protein] which results in decreased susceptibility to Formaldehyde (PMID 16360148)

Compound: L-826266 (MeSH C508710)
